Reaction: S-adenosyl-L-methionine:trans-anol O-methyltransferase
KEGG reaction R10252

[Equation]
Isochavicol + S-Adenosyl-L-methionine <=> Anethole + S-Adenosyl-L-homocysteine

[Compounds]
S-Adenosyl-L-methionine (C00019, C15H22N6O5S)
S-Adenosyl-L-homocysteine (C00021, C14H20N6O5S)
Anethole (C10428, C10H12O)
Isochavicol (C20464, C9H10O)

[Substrate-product pairs]
S-Adenosyl-L-methionine / S-Adenosyl-L-homocysteine (RC00003)
Anethole / Isochavicol (RC00392)

[Pathways]
Phenylpropanoid biosynthesis (map00940)
Biosynthesis of secondary metabolites (map01110)

[Enzymes]
trans-anol O-methyltransferase (EC 2.1.1.279)

[Orthologs]
trans-anol O-methyltransferase (AIMT1, K17059)

[Cross-references]
RHEA: 36250
